2-carboxy-1,4-naphthoquinol biosynthesis

Source: MetaCyc pathway diagram

Identifier: PWY-5837

Processes:
1. chorismate <=> isochorismate
   catalysed by: EntC; isochorismate synthase; DhbC; MenF (needs or is activated by Mg2+) (inhibited by L-dithiothreitol, 2-mercaptoethanol, N-ethylmaleimide); salicylate synthase; MenF; VibC; isochorismate synthase [chloroplast]; PchA
2. 2-oxoglutarate + H+ + isochorismate => 2-succinyl-5-enolpyruvoyl-6-hydroxy-3-cyclohexene-1-carboxylate + CO2
   catalysed by: MenD (needs or is activated by thiamine diphosphate, Mg2+, Mn2+) (inhibited by tetrahydrothiamine diphosphate); MenD; AT1G68890 [chloroplast]; 2-succinyl-5-enolpyruvyl-6-hydroxy-3-cyclohexene-1-carboxylate synthase
3. 2-succinyl-5-enolpyruvoyl-6-hydroxy-3-cyclohexene-1-carboxylate => (1R,6R)-6-hydroxy-2-succinylcyclohexa-2,4-diene-1-carboxylate + pyruvate
   catalysed by: AT1G68890 [chloroplast]; MenH
4. (1R,6R)-6-hydroxy-2-succinylcyclohexa-2,4-diene-1-carboxylate => H2O + 2-succinylbenzoate
   catalysed by: MenC; AT1G68890 [chloroplast]; O-succinylbenzoate synthase
5. ATP + 2-succinylbenzoate + coenzyme A => 4-(2'-carboxyphenyl)-4-oxobutyryl-CoA + AMP + diphosphate
   catalysed by: MenE (needs or is activated by Mg2+) (inhibited by diethylpyrocarbonate, Hg2+, Fe2+); MenE; O-succinylbenzoate-CoA ligase
6. 4-(2'-carboxyphenyl)-4-oxobutyryl-CoA + H+ => 1,4-dihydroxy-2-naphthoyl-CoA + H2O
   catalysed by: MenB (needs or is activated by hydrogencarbonate) (inhibited by nitrate, 1,4-dihydroxy-2-naphthoyl-CoA); MenB
7. H2O + 1,4-dihydroxy-2-naphthoyl-CoA => coenzyme A + 2-carboxy-1,4-naphthoquinol + H+
   catalysed by: AT1G68890 [chloroplast]; DHNA-CoA thioesterase [peroxisome]; MenI; 1,4-dihydroxy-2-naphthoyl-CoA hydrolase
